Microglial cholesterol transport enabled by npc1 Drer
GO-CAM causal activity model. Organism: Danio rerio.

Activities:
1. activity of npc1 [mutant phenotype: PMID 39366931]
   is causally upstream of or within cholesterol storage [mutant phenotype: PMID 39366931]

2. activity of npc1 [mutant phenotype: PMID 39366931]
   is causally upstream of or within microglial cell mediated cytotoxicity [mutant phenotype: PMID 39366931]

Gene products: npc1